# conserved hypothetical protein (PA0968); also called ybgC

Organism: Pseudomonas aeruginosa PAO1
Location: Cytoplasmic
Specific function: thiolester hydrolase activity, hydrolase activity